# RHL2, DNA topoisomerase 6 subunit A (Arabidopsis thaliana)

Lipid-related gene in the LIPID MAPS Proteome Database (LMP010149). Gene ID 831314. UniProt Q9LZ03.

Synonyms: BIN5; BRASSINOSTEROID INSENSITIVE 5; F9G14.130; F9G14_130; RHL2; ROOT HAIRLESS 2; SPO11-3
Alternate names: DNA topoisomerase 6 subunit A
EC Number: 5.99.1.3
Catalytic Activity: ATP-dependent breakage, passage and rejoining of double-stranded DNA. {ECO:0000255 HAMAP-Rule:MF_03164}.
Cofactor: Name=Mg(2+); Xref=ChEBI:CHEBI:18420; Evidence={ECO:0000255 HAMAP-Rule:MF_03164};
Disruption Phenotype: Plants are defective in cell elongation and show a severe dwarf phenotype. {ECO:0000269 PubMed:12401175}.
Function: Component of the DNA topoisomerase VI involved in chromatin organization and progression of endoreduplication cycles. Relaxes both positive and negative superturns and exhibits a strong decatenase activity. Involved in cell-elongation processes. {ECO:0000255 HAMAP-Rule:MF_03164, ECO:0000269 PubMed:12119417, ECO:0000269 PubMed:12401175}.
Similarity: Belongs to the TOP6A family. {ECO:0000255 HAMAP- Rule:MF_03164}.
Subcellular Location: Nucleus {ECO:0000255 HAMAP-Rule:MF_03164}.
Subunit: Homodimer. Heterotetramer of two TOP6A and two TOP6B subunits. Interacts with BIN4 and RHL1. {ECO:0000255 HAMAP- Rule:MF_03164, ECO:0000269 PubMed:11410368, ECO:0000269 PubMed:16339310, ECO:0000269 PubMed:17951446, ECO:0000269 PubMed:18055605}.
Tissue Specificity: Highly expressed in leaves, stems, flowers and seedlings. {ECO:0000269 PubMed:11410368}.
GO function: ATP binding (IEA); DNA topoisomerase type II (ATP-hydrolyzing) activity (TAS); identical protein binding (IPI)
GO process: CDNA topoisomerase complex (ATP-hydrolyzing) (IEA); FDNA binding (IEA); Fmagnesium ion binding (IEA); ATP catabolic process (TAS); DNA catabolic process, endonucleolytic (IEA); PDNA topological change (IEA); epidermal cell fate specification (IMP)
GO component: chromosome (IEA); nucleus (IDA)
Domains: DNA topoisomerase VI, subunit A; Spo11/DNA topoisomerase VI subunit A; Spo11/DNA topoisomerase VI, subunit A, N-terminal; Winged helix-turn-helix DNA-binding domain